# Acetrizoic acid
KEGG compound C14164

Properties:
* Formula: C9H6I3NO3
* Exact mass: 556.7482
* Mol weight: 556.8623

Comment:
* Same as: D02457

Cross-references:
* CAS: 85-36-9
* PubChem: 7846976
* ChEBI: 34521
* NIKKAJI: J4.917D
